Organism: Listeria monocytogenes serotype 4b (strain CLIP80459)

Sub-pathway: heme O from protoheme
Step 1 of 1: Protoheme IX farnesyltransferase, gene ctaB (Lm4b_02078), UniProt C1KX10, EC 2.5.1.141
  heme b + (2E,6E)-farnesyl diphosphate + H2O = Fe(II)-heme o + diphosphate [RHEA:28070]
  Location: Cell membrane; Multi-pass membrane protein
  Evidence for the pathway: by sequence model

Pathway: heme O biosynthesis (porphyrin-containing compound metabolism) in Listeria monocytogenes serotype 4b (strain CLIP80459).
